RHEA:77551: 3-octadecanoyl-sn-glycerol + (9Z)-octadecenoyl-CoA = 1-(9Z-octadecenoyl)-3-octadecanoyl-sn-glycerol + CoA

Left side:
- 3-octadecanoyl-sn-glycerol [3-stearoyl-sn-glycerol]: CHEBI:75553; formula C21H42O4, charge 0; SMILES CCCCCCCCCCCCCCCCCC(=O)OC[C@H](O)CO
- (9Z)-octadecenoyl-CoA [oleoyl-CoA(4−)]: CHEBI:57387; formula C39H64N7O17P3S, charge -4; SMILES CCCCCCCC/C=C\CCCCCCCC(=O)SCCNC(=O)CCNC(=O)[C@H](O)C(C)(C)COP(=O)([O-])OP(=O)([O-])OC[C@H]1O[C@@H](n2cnc3c(N)ncnc32)[C@H](O)[C@@H]1OP(=O)([O-])[O-]
Right side:
- 1-(9Z-octadecenoyl)-3-octadecanoyl-sn-glycerol [1-oleoyl-3-stearoyl-sn-glycerol]: CHEBI:197404; formula C39H74O5, charge 0; SMILES CCCCCCCC/C=C\CCCCCCCC(=O)OC[C@@H](O)COC(=O)CCCCCCCCCCCCCCCCC
- CoA [coenzyme A(4−)]: CHEBI:57287; formula C21H32N7O16P3S, charge -4; SMILES CC(C)(COP(=O)([O-])OP(=O)([O-])OC[C@H]1O[C@@H](n2cnc3c(N)ncnc32)[C@H](O)[C@@H]1OP(=O)([O-])[O-])[C@@H](O)C(=O)NCCC(=O)NCCS
Reaction SMILES (left to right): CCCCCCCCCCCCCCCCCC(=O)OC[C@H](O)CO.CCCCCCCC/C=C\CCCCCCCC(=O)SCCNC(=O)CCNC(=O)[C@H](O)C(C)(C)COP(=O)([O-])OP(=O)([O-])OC[C@H]1O[C@@H](N2C=NC3=C2N=CN=C3N)[C@H](O)[C@@H]1OP(=O)([O-])[O-]>>CCCCCCCC/C=C\CCCCCCCC(=O)OC[C@@H](O)COC(=O)CCCCCCCCCCCCCCCCC.CC(C)(COP(=O)([O-])OP(=O)([O-])OC[C@H]1O[C@@H](N2C=NC3=C2N=CN=C3N)[C@H](O)[C@@H]1OP(=O)([O-])[O-])[C@@H](O)C(=O)NCCC(=O)NCCS
Status: approved, chemically balanced.
Specific form of: a 3-acyl-sn-glycerol + an acyl-CoA = a 1,3-diacyl-sn-glycerol + CoA (RHEA:77555)

Enzymes curated in Swiss-Prot (3 proteins, 3 organisms):
- Mus musculus (Mouse): Mogat1, 2-acylglycerol O-acyltransferase 1 (Q91ZV4; physiological direction left-to-right; experimental; PMID:12077311)
- Bos taurus (Bovine): MOGAT1, 2-acylglycerol O-acyltransferase 1 (Q70VZ7; physiological direction left-to-right; by similarity)
- Homo sapiens (Human): MOGAT1, 2-acylglycerol O-acyltransferase 1 (Q96PD6; physiological direction left-to-right; by similarity)

Literature: PMID:12077311
